Oncogene-inducible organoids as a miniature platform to assess cancer characteristics. Tomohiro Mizutani, et al. J Cell Biol. 2017 Jun 5;216(6):1505-1507. PMC5461034

Automatic matches of the figure's words to Homo sapiens gene names (unchecked): PIK3CB, PIK3CG, PIK3CA, PIK3CD, PIK3R3, AKT1, MAPK1, EIF4EBP1, PIK3R4, PIK3R5, MAP2K1, MAPK3, AKT3, GSK3B, MAP2K2, PIK3R6, MTOR, AKT2, CASP14
